MNXR105081: UDP-GalNAc endoplasmic reticulum transport via CMP antiport

Reaction: UDP-N-acetyl-alpha-D-galactosamine (MNXM1100890) [side 1] + UMP (MNXM1104823) [side 2] = UDP-N-acetyl-alpha-D-galactosamine (MNXM1100890) [side 2] + UMP (MNXM1104823) [side 1]
Mass and charge balanced. Transport between compartments.

The same reaction in each source database:
- BiGG UGALNACter (UDP-GalNAc endoplasmic reticulum transport via CMP antiport): UMP C9H11N2O9P [cytosol] + UDP-N-acetyl-D-galactosamine [endoplasmic reticulum] = UDP-N-acetyl-D-galactosamine [cytosol] + UMP C9H11N2O9P [endoplasmic reticulum]
- BiGG UGALNACtg (UDP-GalNAc Golgi transport via CMP antiport): UMP C9H11N2O9P [cytosol] + UDP-N-acetyl-D-galactosamine [Golgi] = UDP-N-acetyl-D-galactosamine [cytosol] + UMP C9H11N2O9P [Golgi]
- Rhea 72735: UDP-N-acetyl-alpha-D-galactosamine(in) + UMP(out) = UDP-N-acetyl-alpha-D-galactosamine(out) + UMP(in)
- VMH UGALNACter: UMP [endoplasmic reticulum] + UDP-N-acetyl-D-galactosamine(2-) [cytosol] => UMP [cytosol] + UDP-N-acetyl-D-galactosamine(2-) [endoplasmic reticulum]
- VMH UGALNACtg: UMP [Golgi] + UDP-N-acetyl-D-galactosamine(2-) [cytosol] => UDP-N-acetyl-D-galactosamine(2-) [Golgi] + UMP [cytosol]
